Organism: Streptococcus equi subsp. zooepidemicus MGCS10565
Source: RegPrecise 3
Regulator type: RNA regulatory element
Size: 2 genes in 1 operons
Method: comparative genomics reconstruction; positions are relative to the first gene's start codon

Regulated operons:
Operon ribU-SP_0489
  Element: TAAGTGTCTTCAGGG... at -175 (score 114.8)
  ribU (Sez_1631): Substrate-specific component RibU of riboflavin ECF transporter
  SP_0489 (Sez_1630): Membrane-associated phospholipid phosphatase

Regulon: FMN regulon
Biological process: Riboflavin biosynthesis
Effector: Flavin mononucleotide
Regulator family: RF00050
Regulog: FMN - Streptococcaceae
